Metabolic pathway of linoleic acid (LA) flux into n-6 or n-3 PUFAs to produce stearidonic acid (SDA)
Genetic Modification of Mucor circinelloides to Construct Stearidonic Acid Producing Cell Factory. Md. Ahsanul Kabir Khan, et al. Int J Mol Sci. 2019 Apr;20(7):1683. PMC6480972, F1
